cholesterol degradation to androstenedione III (anaerobic)

Organisms with evidence: Mycobacterium tuberculosis H37Rv, Rhodococcus (subgen. Prescottella) equi, Rhodococcus equi 103S
Source: MetaCyc
The source copy stores no step order; order and directions below are inferred from shared metabolites.

Identifier: PWY-8151
Pathway class: Cholesterol Degradation
Part of: superpathway of cholesterol degradation III (oxidase)
Expected taxonomic range: Bacteria

Reaction steps:
1. cholesterol + NAD+ <=> cholest-5-en-3-one + NADH + H+ (EC 1.1.1.145; RXN-12693)
   enzyme: cholesterol dehydrogenase [Mycobacterium tuberculosis], encoded by hsdD (Rv1106c); located in cytosol
2. cholest-5-en-3-one => cholest-4-en-3-one (EC 5.3.3.1; RXN-12694)
   enzyme: cholest-5-en-3-one isomerase [Mycobacterium tuberculosis], encoded by hsdD (Rv1106c); located in cytosol
   enzyme: cholestenone isomerase [Rhodococcus equi], encoded by choB (P22637)
3. cholest-4-en-3-one + H2O + an oxidized unknown electron carrier => 25-hydroxycholest-4-en-3-one + a reduced unknown electron carrier (EC 1.17.99.10; RXN-21430)
   enzyme: cholest-4-en-3-one C25 dehydrogenase, gene not recorded
4. 25-hydroxycholest-4-en-3-one => (25R)-26-hydroxycholest-4-en-3-one (RXN-21457)
   no enzyme is linked to this step in the database
5. (25R)-26-hydroxycholest-4-en-3-one + an oxidized unknown electron carrier => (25R)-26-oxocholest-4-en-3-one + a reduced unknown electron carrier (RXN-21458)
   no enzyme is linked to this step in the database
6. (25R)-26-oxocholest-4-en-3-one + H2O + NAD+ => (25R)-3-oxocholest-4-en-26-oate + NADH + 2 H+ (EC 1.2.1.-; RXN-21459)
   enzyme: 26-oxocholest-4-en-3-one dehydrogenase, gene not recorded
7. (25R)-3-oxocholest-4-en-26-oate [out] => (25R)-3-oxocholest-4-en-26-oate (TRANS-RXN-406)
   no enzyme is linked to this step in the database
8. (25R)-3-oxocholest-4-en-26-oate + ATP + coenzyme A => (25R)-3-oxocholest-4-en-26-oyl-CoA + AMP + diphosphate (EC 6.2.1.42; RXN-17650)
   enzyme: (25R)-3-oxocholest-4-en-26-oate--CoA ligase [Mycobacterium tuberculosis], encoded by fadD19 (Rv3515c)
   follows step 6
9. (25R)-3-oxocholest-4-en-26-oyl-CoA <=> (25S)-3-oxocholest-4-en-26-oyl-CoA (EC 5.1.99.4; RXN-17645)
   enzyme: (25S)-3-oxocholest-4-en-26-oyl-CoA racemase [Mycobacterium tuberculosis], encoded by mcr (Rv1143); located in cytosol
10. (25S)-3-oxocholest-4-en-26-oyl-CoA + an oxidized unknown electron carrier => 3-oxocholest-4,24-dien-26-oyl-CoA + a reduced unknown electron carrier (EC 1.3.99.-; RXN-12703)
   enzyme: 3-oxocholest-4-en-26-oyl-CoA dehydrogenase [Mycobacterium tuberculosis], encoded by ChsE5 (Rv3505) + ChsE4 (Rv3504); cofactors: FAD
11. 3-oxocholest-4,24-dien-26-oyl-CoA + H2O => 24-hydroxy-3-oxocholest-4-en-26-oyl-CoA (EC 4.2.1.-; RXN-12704)
   enzyme: 3-oxocholest-4,24-dien-26-oyl-CoA hydratase [Mycobacterium tuberculosis], encoded by echA19 (Rv3516)
12. 24-hydroxy-3-oxocholest-4-en-26-oyl-CoA => 22-oxocholest-4-en-3-one + propanoyl-CoA (RXN-21469)
   enzyme: 24-hydroxy-3-oxocholest-4-en-26-oyl-CoA aldolase, gene not recorded
13. 22-oxocholest-4-en-3-one + H2O + NAD+ => 3-oxochol-4-en-24-oate + NADH + 2 H+ (EC 1.2.1.-; RXN-21470)
   enzyme: 22-oxocholest-4-en-3-one dehydrogenase, gene not recorded
14. 3-oxochol-4-en-24-oate + ATP + coenzyme A => 3-oxochol-4-en-24-oyl-CoA + AMP + diphosphate (EC 6.2.1.-; RXN-21471)
   enzyme: 3-oxochol-4-en-24-oate:CoA ligase, gene not recorded
15. 3-oxochol-4-en-24-oyl-CoA + an oxidized unknown electron carrier => 3-oxochol-4,22-dien-24-oyl-CoA + a reduced unknown electron carrier (EC 1.3.99.-; RXN-12707)
   enzyme: 3-oxochol-4-en-24-oyl-CoA dehydrogenase [Mycobacterium tuberculosis], encoded by ChsE3 (Rv3573c); cofactors: FAD
16. 3-oxochol-4,22-dien-24-oyl-CoA + H2O => 22-hydroxy-3-oxochol-4-en-24-oyl-CoA (EC 4.2.1.-; RXN-12708)
   enzyme: 3-oxochol-4,22-dien-24-oyl-CoA hydratase, gene not recorded
17. 22-hydroxy-3-oxochol-4-en-24-oyl-CoA => 3,23-dioxo-23,24-bisnorchol-4-ene + acetyl-CoA (RXN-21472)
   enzyme: 22-hydroxy-3-oxocholest-4-en-24-oyl-CoA aldolase, gene not recorded
18. 3,23-dioxo-23,24-bisnorchol-4-ene + H2O + NAD+ => 3-oxo-23,24-bisnorchol-4-en-22-oate + NADH + 2 H+ (EC 1.2.1.-; RXN-21474)
   enzyme: 3,23-dioxo-23,24-bisnorchol-4-ene dehydrogenase, gene not recorded
19. 3-oxo-23,24-bisnorchol-4-en-22-oate + ATP + coenzyme A => 3-oxo-4-pregnene-20-carboxyl-CoA + AMP + diphosphate (EC 6.2.1.-; RXN-21475)
   enzyme: 3-oxo-23,24-bisnorchol-4-en-22-oate:CoA ligase, gene not recorded
20. 3-oxo-4-pregnene-20-carboxyl-CoA + an oxidized unknown electron carrier => 3-oxo-4,17-pregnadiene-20-carboxyl-CoA + a reduced unknown electron carrier (EC 1.3.99.-; RXN-12743)
   enzyme: 3-oxo-23,24-bisnorchol-4-en-22-oyl-CoA dehydrogenase [Rhodococcus equi], encoded by chsE2 (E4WCW6) + chsE1 (E4WCW5)
   enzyme: 3-oxo-23,24-bisnorchol-4-en-22-oyl-CoA dehydrogenase [Mycobacterium tuberculosis], encoded by chsE2 (Rv3543c) + chsE1 (Rv3544c)
21. 3-oxo-4,17-pregnadiene-20-carboxyl-CoA + H2O => 17-hydroxy-3-oxo-4-pregnane-20-carboxyl-CoA (EC 4.2.1.-; RXN-12744)
   enzyme: 3-oxo-23,24-bisnorchol-4,17(20)-dien-22-oyl-CoA hydratase [Rhodococcus equi], encoded by chsH2 (E4WCW8) + chsH1 (E4WCW7)
   enzyme: 3-oxo-23,24-bisnorchol-4,17(20)-dien-22-oyl-CoA hydratase [Mycobacterium tuberculosis], encoded by chsH2 (Rv3542c) + chsH1 (Rv3541c)
22. 17-hydroxy-3-oxo-4-pregnane-20-carboxyl-CoA => androst-4-ene-3,17-dione + propanoyl-CoA (EC 2.3.1.-; RXN-12745)
   enzyme: 3-oxo-23,24-bisnorchol-4-en-17-ol-22-oyl-CoA lyase [Rhodococcus equi], encoded by ltp2 (E4WCW9)
   enzyme: 3-oxo-23,24-bisnorchol-4-en-17-ol-22-oyl-CoA lyase [Mycobacterium tuberculosis], encoded by ltp2 (Rv3540c)

Genes (13): hsdD, choB, fadD19, mcr, ChsE5, ChsE4, echA19, ChsE3, chsE2, chsE1, chsH2, chsH1, ltp2
